# 3-Methoxy-19-nor-17alpha-pregna-1,3,5(10)-trien-17beta-ol
KEGG compound C14661
Also called: 17alpha-Ethyl-17beta-estradiol 3-methyl ether

Properties
Formula: C21H30O2
Exact mass: 314.2246
Mol weight: 314.4617

Cross-references
CAS: 17550-03-7
PubChem: 17395660
ChEBI: 34340
NIKKAJI: J111.510C
